EC 1.2.1.33: (R)-dehydropantoate dehydrogenase (BRENDA)
Reaction: (R)-4-dehydropantoate + NAD+ + H2O = (R)-3,3-dimethylmalate + NADH + 2 H+
Class: Oxidoreductases > Acting on the aldehyde or oxo group of donors > With NAD+ or NADP+ as acceptor
Synonyms: D-2-hydroxy-3,3-dimethyl-3-formylpropionate:diphosphopyridine nucleotide(DPN+) oxidoreductase, D-aldopantoate dehydrogenase, dehydrogenase, D-aldopantoate
KEGG pathways: Pantothenate and CoA biosynthesis

Magee, P.T.; Snell, E.E. The bacterial degradation of pantothenic acid. IV. Enzymatic conversion of aldopantoate to alpha-ketoisovalerate (1966), Biochemistry, 5, 409-416.
Organisms: Pseudomonas sp., Pseudomonas sp. P-2
Protein: P-2 [Pseudomonas sp., Pseudomonas sp. P-2]
Natural substrates and products: (R)-4-dehydropantoate + NAD+ -> (R)-3,3-dimethylmalate + NADH (enzyme required for degradation of pantothenate to alpha-ketoisovalerate) [Pseudomonas sp., Pseudomonas sp. P-2]
Substrates and products: (R)-4-dehydropantoate + NAD+ + H2O -> (R)-3,3-dimethylmalate + NADH [Pseudomonas sp., Pseudomonas sp. P-2]
Cofactors: no diffusible cofactors found [Pseudomonas sp.]
Inhibitors (-): (R)-4-dehydropantoate [Pseudomonas sp.]; NAD+ (above 0.3 mM) [Pseudomonas sp.]
KM: 0.07 mM for NAD+ [Pseudomonas sp.]
Specific activity: 0.4 µmol/min/mg [Pseudomonas sp.]
pH optimum: 9 (or higher, activity increases from pH 7.0 to 9.5) [Pseudomonas sp.]
pH range: 7-9.5 (activity increases from pH 7.0 to 9.5) [Pseudomonas sp.]
Thermal stability: 50 °C (4 min in presence of aldopantoate: no loss of activity, 1 min in absence of aldopantoate, complete loss of activity) [Pseudomonas sp.]
Stability: aldopantoate stabilizes against heat [Pseudomonas sp.]
Storage: 0°C, 0.1 M potassium phosphate pH 7.5, 0.015 M mercaptoethanol, 3 days [Pseudomonas sp.]
Purification: P-2, partial [Pseudomonas sp.]

Nurmikko, V.; Mäntsälä, P.; Kuusikko, R.; Niemi, R. The regulation of pantothenate degradation during the growth of Pseudomonas fluorescens P2: II. Aldopantoate dehydrogenase (1971), Suom. Kemistil. B, 44, 244-247.
Organisms: Pseudomonas fluorescens, Pseudomonas fluorescens P-2
Protein: P-2 [Pseudomonas fluorescens, Pseudomonas fluorescens P-2]
Substrates and products: (R)-4-dehydropantoate + NAD+ + H2O => (R)-3,3-dimethylmalate + NADH [Pseudomonas fluorescens, Pseudomonas fluorescens P-2]